Organism: Francisella tularensis subsp. tularensis (strain FSC 198)

Member: D-alanine--D-alanine ligase, gene ddl (FTF0185), UniProt Q14JP9, EC 6.3.2.4
  2 D-alanine + ATP = D-alanyl-D-alanine + ADP + phosphate + H(+) [RHEA:11224]
  Cofactors: Mg(2+), Mn(2+)
  Location: Cytoplasm
  Function: Cell wall formation.
  Evidence for the pathway: by sequence model
Member: Phospho-N-acetylmuramoyl-pentapeptide-transferase, gene mraY (FTF0450), UniProt Q14J06, EC 2.7.8.13
  UDP-N-acetyl-alpha-D-muramoyl-L-alanyl-gamma-D-glutamyl-meso-2,6-diaminopimeloyl-D-alanyl-D-alanine + di-trans,octa-cis-undecaprenyl phosphate = di-trans,octa-cis-undecaprenyl diphospho-N-acetyl-alpha-D-muramoyl-L-alanyl-D-glutamyl-meso-2,6-diaminopimeloyl-D-alanyl-D-alanine + UMP [RHEA:28386]
  Cofactors: Mg(2+)
  Location: Cell inner membrane; Multi-pass membrane protein
  Function: Catalyzes the initial step of the lipid cycle reactions in the biosynthesis of the cell wall peptidoglycan: transfers peptidoglycan precursor phospho-MurNAc-pentapeptide from UDP-MurNAc-pentapeptide onto the lipid carrier undecaprenyl phosphate, yielding undecaprenyl-pyrophosphoryl-MurNAc-pentapeptide, known as lipid I.
  Evidence for the pathway: by sequence model
Member: UDP-N-acetylmuramate--L-alanine ligase, gene murC (FTF0239), UniProt Q14JK2, EC 6.3.2.8
  UDP-N-acetyl-alpha-D-muramate + L-alanine + ATP = UDP-N-acetyl-alpha-D-muramoyl-L-alanine + ADP + phosphate + H(+) [RHEA:23372]
  Location: Cytoplasm
  Function: Cell wall formation.
  Evidence for the pathway: by sequence model
Member: UDP-N-acetylmuramoylalanine--D-glutamate ligase, gene murD (FTF0451), UniProt Q14J05, EC 6.3.2.9
  UDP-N-acetyl-alpha-D-muramoyl-L-alanine + D-glutamate + ATP = UDP-N-acetyl-alpha-D-muramoyl-L-alanyl-D-glutamate + ADP + phosphate + H(+) [RHEA:16429]
  Location: Cytoplasm
  Evidence for the pathway: by sequence model
Member: UDP-N-acetylglucosamine--N-acetylmuramyl-(pentapeptide) pyrophosphoryl-undecaprenol N-acetylglucosamine transferase, gene murG (FTF0811c), UniProt Q14I26, EC 2.4.1.227
  di-trans,octa-cis-undecaprenyl diphospho-N-acetyl-alpha-D-muramoyl-L-alanyl-D-glutamyl-meso-2,6-diaminopimeloyl-D-alanyl-D-alanine + UDP-N-acetyl-alpha-D-glucosamine = di-trans,octa-cis-undecaprenyl diphospho-[N-acetyl-alpha-D-glucosaminyl-(1->4)]-N-acetyl-alpha-D-muramoyl-L-alanyl-D-glutamyl-meso-2,6-diaminopimeloyl-D-alanyl-D-alanine + UDP + H(+) [RHEA:31227]
  Location: Cell inner membrane; Peripheral membrane protein; Cytoplasmic side
  Function: Cell wall formation. Catalyzes the transfer of a GlcNAc subunit on undecaprenyl-pyrophosphoryl-MurNAc-pentapeptide (lipid intermediate I) to form undecaprenyl-pyrophosphoryl-MurNAc-(pentapeptide)GlcNAc (lipid intermediate II).
  Evidence for the pathway: by sequence model

Pathway: peptidoglycan biosynthesis (cell wall biogenesis) in Francisella tularensis subsp. tularensis (strain FSC 198).
